RHEA:67336: kaempferol 3-O-beta-D-glucoside + malonyl-CoA = kaempferol 3-O-(6-O-malonyl-beta-D-glucoside) + CoA

Participants:
- kaempferol 3-O-beta-D-glucoside [kaempferol 3-O-β-D-glucoside(1−)]: CHEBI:169942; formula C21H19O11, charge -1; SMILES O=c1c(O[C@@H]2O[C@H](CO)[C@@H](O)[C@H](O)[C@H]2O)c(-c2ccc(O)cc2)oc2cc([O-])cc(O)c12
- malonyl-CoA [malonyl-CoA(5−)]: CHEBI:57384; formula C24H33N7O19P3S, charge -5; SMILES CC(C)(COP(=O)([O-])OP(=O)([O-])OC[C@H]1O[C@@H](n2cnc3c(N)ncnc32)[C@H](O)[C@@H]1OP(=O)([O-])[O-])[C@@H](O)C(=O)NCCC(=O)NCCSC(=O)CC(=O)[O-]
- kaempferol 3-O-(6-O-malonyl-beta-D-glucoside) [kaempferol 3-O-(6-O-malonyl-β-D-glucoside)(2−)]: CHEBI:169943; formula C24H20O14, charge -2; SMILES O=C([O-])CC(=O)OC[C@H]1O[C@@H](Oc2c(-c3ccc(O)cc3)oc3cc([O-])cc(O)c3c2=O)[C@H](O)[C@@H](O)[C@@H]1O
- CoA [coenzyme A(4−)]: CHEBI:57287; formula C21H32N7O16P3S, charge -4; SMILES CC(C)(COP(=O)([O-])OP(=O)([O-])OC[C@H]1O[C@@H](n2cnc3c(N)ncnc32)[C@H](O)[C@@H]1OP(=O)([O-])[O-])[C@@H](O)C(=O)NCCC(=O)NCCS
Reaction SMILES (left to right): O=C1C(O[C@@H]2O[C@H](CO)[C@@H](O)[C@H](O)[C@H]2O)=C(C2=CC=C(O)C=C2)O/C2=C\C([O-])=C/C(O)=C\12.CC(C)(COP(=O)([O-])OP(=O)([O-])OC[C@H]1O[C@@H](N2C=NC3=C2N=CN=C3N)[C@H](O)[C@@H]1OP(=O)([O-])[O-])[C@@H](O)C(=O)NCCC(=O)NCCSC(=O)CC(=O)[O-]>>O=C([O-])CC(=O)OC[C@H]1O[C@@H](OC2=C(C3=CC=C(O)C=C3)OC3=C\C([O-])=C/C(O)=C\3C2=O)[C@H](O)[C@@H](O)[C@@H]1O.CC(C)(COP(=O)([O-])OP(=O)([O-])OC[C@H]1O[C@@H](N2C=NC3=C2N=CN=C3N)[C@H](O)[C@@H]1OP(=O)([O-])[O-])[C@@H](O)C(=O)NCCC(=O)NCCS
Status: approved, chemically balanced.
Gene Ontology function: GO:0047165 flavonol-3-O-beta-glucoside O-malonyltransferase activity
Specific form of: a flavonol 3-O-beta-D-glucoside + malonyl-CoA = a flavonol 3-O-(6-O-malonyl-beta-D-glucoside) + CoA (RHEA:20085)

Enzymes curated in Swiss-Prot (1 proteins, 1 organisms):
- Bemisia tabaci (Sweetpotato whitefly) (Aleurodes tabaci): MAT1, Phenolic glucoside malonyltransferase 1 (P0DUQ3; physiological direction left-to-right; experimental; PMID:33770502)

Literature: PMID:33770502, PMID:15860007
